Pathway figure: PI3K/AKT pathway
Paper: The PI3K/AKT pathway in obesity and type 2 diabetes. Xingjun Huang, et al. Int J Biol Sci. 2018;14(11):1483-1496. PMC6158718, F1
Candidate Homo sapiens genes, from OCR of the figure and alias matching: IRS1, PTEN, PDK1, TSC2, TSC1, MYC, RHEB, BAD, MDM2
Candidate Mus musculus genes, from OCR of the figure and alias matching: ras, Pten, Pdk1, Tsc2, Tsc1, Myc, Rheb, Bad, Mdm2

Caption: PI3K/AKT pathway. PI3K activates AKT, and AKT phosphorylates downstream substrates that are involved in the regulation of diverse cellular functions, including apoptotic, metabolism and cell cycle progression. As illustrated by these targets, a high degree of functional versatility and overlap exists amongst AKT substrates. Red and black line indicates inhibition and activation respectively. AKT, protein kinase B; AS160, Akt Substrate of 160 kDa; FoxO1, Forkhead box O1; GSK3, glycogen synthase kinase 3; GPCR, G-protein-coupled receptors; IRS-1/2,insulin receptor substrate-1/2; IKK, IkB-kinase; MAD1, MAX dimerization protein 1; MDM2, murine double minute 2; MLK3, mixed lineage kinase 3; mTORC1/2, mTOR complex 1/2; PDK1, phosphoinositide-dependent protein kinase 1; PI3K, phosphatidylinositol 3-kinase; PIP2, phosphatidylinositol 4,5-biphosphate; PIP3, phosphatidylinositol 3,4,5-triphosphate; PTEN, Phosphatase and tensin homologue; RTK, receptor tyrosine kinases; SREBP, sterol regulatory element-binding proteins; TSC1/2, tuberous sclerosis complex 1/2.
